Curated chemical-gene interactions, Comparative Toxicogenomics Database
Organism: Rhamdia quelen

Effects on cell and tissue processes:
- [Trichlorfon results in decreased cell redox homeostasis] which results in decreased abundance of the compound, in Liver (PMID 30481498)
- [Trichlorfon results in decreased cell redox homeostasis] which results in decreased abundance of the compound, in Gills (PMID 30481498)

Compound: Sulfhydryl Compounds (MeSH D013438)
